Target: FLT3LG
Organism: Homo sapiens
Identifier: P49771
Protein name: Fms-related tyrosine kinase 3 ligand

Regulation collected from pathway and interaction resources:
- FLT3 (Receptor-type tyrosine-protein kinase FLT3) acts on FLT3LG [CellCall, HINT, HPMR, HPRD, PhosphoPoint; PMID 21389326, 12681969, 15147956, 7505204, 9651358]
- FLI1 (Friend leukemia integration 1 transcription factor) induces transcription of FLT3LG [ExTRI, NTNU.Curated; PMID 23320737]
- Binding partners, no direction known: FLT3LG [DIP, HINT, HPRD; PMID 10881197, 21389326, 33830077]; PFN2 [HPRD, SPIKE; PMID 16169070]

Intercellular roles and location: cell surface, cell surface ligand, extracellular, intracellular, ligand, plasma membrane, plasma membrane transmembrane, receptor, secreted, transmembrane, transmembrane predicted
SIGNOR pathways: Acute Myeloid Leukemia